Nicotine
Periplaneta americana, Comparative Toxicogenomics Database, MeSH D009538

Effects on cell and tissue processes:
- Curare inhibits the reaction [Nicotine results in increased acetylcholine receptor signaling pathway], in Neuroendocrine Cells (PMID 28811174)
- Nicotine results in increased acetylcholine receptor signaling pathway, in Neuroendocrine Cells (PMID 28811174)
